Leflunomide
Bos taurus, Comparative Toxicogenomics Database, MeSH D000077339

Effects on cell and tissue processes:
- Leflunomide results in increased negative regulation of proton-transporting ATP synthase activity, rotational mechanism, in Heart, Mitochondria (PMID 29427785)
